Pregnanediol (JAN)
KEGG drug D00189
Also called: Diol (TN)

Properties
Formula: C21H36O2
Exact mass: 320.2715
Mol weight: 320.51

Efficacy
Sebum secretion suppressant

Comment
Same as: C05484

Cross-references
CAS: 80-92-2
PubChem: 7847257
ChEBI: 8387
LigandBox: D00189
NIKKAJI: J4.884D
